Reaction: (2E)-2-hydroxypenta-2,4-dienoate + 2 H(+) + acrylate = 2-Hydroxy-6-oxoocta-2,4,7-trienoate + H2O
Mass and charge balanced.

The same reaction in each source database:
- KEGG: 2-Hydroxy-6-oxoocta-2,4,7-trienoate + H2O <=> 2-Hydroxy-2,4-pentadienoate + Acrylic acid

Names: 2-hydroxy-6-oxoocta-2,4,7-trienoate formylhydrolase; 2-hydroxymuconate-6-semialdehyde hydrolase
EC numbers: 3.7.1.9 (2-hydroxymuconate-6-semialdehyde hydrolase)
Source identifiers: KEGG R05362
MetaNetX MNXR195829
